A KEGG ortholog group

## Reactions catalysed
* UDP-N-acetyl-D-galactosamine + [Protein]-L-serine <=> UDP + Tn antigen (R05907)

## Pathways
* Mucin type O-glycan biosynthesis (map00512)
* Other types of O-glycan biosynthesis (map00514)
* Metabolic pathways (map01100)

## Modules
* O-glycan biosynthesis, mucin type core (M00056)

## Diseases
* Colorectal cancer (H00020)
* Congenital disorders of glycosylation type II (H00119)
* Familial tumoral calcinosis (H01193)
* Williams-Beuren syndrome (H01439)

## Functional classification
* KEGG Orthology (KO) > Brite Hierarchies > Protein families: metabolism > Glycosyltransferases
* Enzymes > 2. Transferases > 2.4  Glycosyltransferases > 2.4.1  Hexosyltransferases > 2.4.1.41  this ortholog
* Glycosyltransferases > O-Glycan biosynthesis > Mucin-type
* Glycosyltransferase reactions [br08203.html] > N-Acetylgalactosaminyltransferase reactions

This ortholog is polypeptide N-acetylgalactosaminyltransferase.
KEGG ortholog K00710
Symbol: GALNT
EC: 2.4.1.41

## Genes in model organisms
* Homo sapiens (human): POC1B-GALNT4, GALNT6, GALNT5, GALNT13, GALNT15, GALNTL5, GALNT1, GALNT2, GALNT3, GALNT8, GALNT18, GALNTL6, GALNT9, GALNT7, GALNT10, GALNT16, GALNT11, GALNT17, GALNT14, GALNT12, GALNT4
* Mus musculus (house mouse): Galnt2, Galnt7, Galnt16, Galnt1, Galnt3, Galnt4, Galnt10, Galnt6, Galnt17, Galnt12, Galnt11, Galnt18, Galnt5, Galntl6, Galnt13, Galntl5, Galnt14, Galnt15
* Drosophila melanogaster (fruit fly): CG10000, Pgant6, Pgant9, Pgant5, CG31776, Pgant4, Pgant2, Pgant3, Pgant7, Pgant8, 3L:<15679720..>15681470 CG7304, Pgant35A, CG7579, Pgant1
* Caenorhabditis elegans (nematode): gly-6, gly-4, gly-5, gly-10, gly-7, gly-9, gly-11, gly-3
* Rattus norvegicus (rat): Galnt15, Galnt6, Galnt10, Galnt17, Galnt2, Galnt18, Galnt7, Galnt13, Galnt11, Galnt12, Galnt14, Galntl6, Galnt16, Galnt3, Galntl5, Galnt4, Galnt1, Galnt5
* Danio rerio (zebrafish): galnt18a, galnt18b, galnt13, galnt3, galnt5, galnt8b.2, 103910015, galnt6, galnt4, galnt7, galnt11, galnt1, galnt8b.1, galnt12, galnt14, galnt17, galnt8a.2, galnt8a.1, 568645, galntl6, galnt2, galnt9, galnt16

## Cross-references
* GO: 0004653
* CAZy: GT27

## References
* Wandall HH et al. Substrate specificities of three members of the human UDP-N-acetyl-alpha-D-galactosamine:Polypeptide N-acetylgalactosaminyltransferase family, GalNAc-T1, -T2, and -T3. J Biol Chem 272:23503-14 (1997) PMID:9295285
